Pathway: Alkaloid biosynthesis
Organism: Alstonia scholaris (Dogbane) (Echites scholaris)

Class: Alkaloid biosynthesis

Member: Akuammiline synthase 1, gene AKS1, UniProt A0A9E7S5E3, EC 2.3.1.322
  rhazimol + acetyl-CoA => akuammiline + CoA + H(+) [RHEA:79623] PMID:36349266
  Location: Cytoplasm. Nucleus
  Evidence for the pathway: experimental (PMID:36349266)
Member: Akuammiline synthase 2, gene AKS2, UniProt A0A9E7LUL3, EC 2.3.1.322
  rhazimol + acetyl-CoA => akuammiline + CoA + H(+) [RHEA:79623] PMID:36349266
  Location: Cytoplasm. Nucleus
  Evidence for the pathway: experimental (PMID:36349266)
Member: Alstonine synthase, gene AS, UniProt A0A9E7LUJ4, EC 1.14.19.-
  tetrahydroalstonine + A + reduced [NADPH--hemoprotein reductase] + O2 => alstonine + AH2 + oxidized [NADPH--hemoprotein reductase] + 2 H2O + H(+) [RHEA:58128] PMID:36349266
  Cofactors: heme
  Location: Membrane; Single-pass membrane protein
  Evidence for the pathway: experimental (PMID:36349266)
Member: Geissoschizine oxidase, gene GO, UniProt A0A9E7S4M4, EC 1.14.19.80
  (19E)-geissoschizine + reduced [NADPH--hemoprotein reductase] + O2 => akuammicine + formate + oxidized [NADPH--hemoprotein reductase] + H2O + H(+) [RHEA:58520] PMID:36349266
  Cofactors: heme
  Location: Membrane; Single-pass membrane protein
  Evidence for the pathway: experimental (PMID:36349266)
Member: Geissoschizine synthase, gene GS, UniProt A0A9E7LUR3, EC 1.3.1.36
  4,21-dehydrogeissoschizine + NADPH => (19E)-geissoschizine + NADP(+) [RHEA:11376] PMID:36349266
  (19E)-geissoschizine + NADPH + H(+) => (16R,19E)-isositsirikine + NADP(+) [RHEA:83839] PMID:36349266
  (19E)-geissoschizine + NADPH + H(+) => (16R,19Z)-isositsirikine + NADP(+) [RHEA:83843] PMID:36349266
  Cofactors: Zn(2+)
  Function: An alcohol dehydrogenase involved in the biosynthesis of seco-iridoid and derivatives monoterpenoid indole alkaloids natural products (PubMed:36349266). Catalyzes the production of geissoschizine and its conversion to (16R)-E-isositsirikine and (16R)-Z-isositsirikine (PubMed:36349266).
  Evidence for the pathway: experimental (PMID:36349266)
Member: Rhazimal reductase 1, gene RHR1, UniProt A0A9E7S518, EC 1.1.1.440
  rhazimal + NADPH + 2 H(+) => rhazimol + NADP(+) [RHEA:79615] PMID:36349266
  Evidence for the pathway: experimental (PMID:36349266)
Member: Rhazimal reductase 2, gene RHR2, UniProt A0A9E7S5B9, EC 1.1.1.440
  rhazimal + NADPH + 2 H(+) => rhazimol + NADP(+) [RHEA:79615] PMID:36349266
  Evidence for the pathway: experimental (PMID:36349266)
Member: Rhazimal synthase, gene RHS, UniProt A0A9E7S4M3, EC 1.14.14.187, 1.14.19.80
  (19E)-geissoschizine + reduced [NADPH--hemoprotein reductase] + O2 => rhazimal + oxidized [NADPH--hemoprotein reductase] + 2 H2O + H(+) [RHEA:79619] PMID:36349266
  (19E)-geissoschizine + reduced [NADPH--hemoprotein reductase] + O2 => akuammicine + formate + oxidized [NADPH--hemoprotein reductase] + H2O + H(+) [RHEA:58520] PMID:36349266
  Cofactors: heme
  Location: Membrane; Single-pass membrane protein
  Evidence for the pathway: experimental (PMID:36349266)
